Category: acute megakaryocytic leukaemia
Organism: Homo sapiens
Source: CancerGeneCensus, tumour types somatic

Members (2):
MRTFA, RBM15